Text mining of the figure suggests these Mus musculus genes: hs, Keap1, Cul3, 106821731

Caption: Schematic diagram of Keap1-Nrf2-ARE signaling pathway. Under basal non-stressed conditions, Keap1 binds to cullin 3 (Cul3)-based E3 ubiquitin ligases, forming Keap1-Cul3-Nrf2 complex, leading to Nrf2 ubiquitination and proteasomal degradation. In response to oxidative stress, some cysteine residues of Keap1 are oxidized, resulting in a conformation change in Keap1 and disruption of the Keap1–Cul3 interaction. Nrf2 then dissociates from Keap1 and translocates to the nucleus, where it forms a heterodimer with small Maf proteins (sMaf), binds to ARE and stimulates the transcription of antioxidant and cytoprotective genes.
Paper: The Nrf2 in Obesity: A Friend or Foe?. Yudong Xia, et al. Antioxidants (Basel). 2022 Oct;11(10):2067. PMC9598341, F1
Pathway figure: Nrf2 in Obesity: A Friend or Foe?
